Role of inflammasomes/pyroptosis and PANoptosis during fungal infection
Role of inflammasomes/pyroptosis and PANoptosis during fungal infection. Benoit Briard, et al. PLoS Pathog. 2021 Mar;17(3):e1009358. PMC7971547, F3

A. fumigatus hyphae induce canonical inflammasome activation after recognition by the CLR and TLR pathways, which is dependent on ROS production and potassium efflux. SYK activation initiates the formation of a supramolecular CARD9–Bcl-10–MALT1 complex to drive MAPKs and NF-κB signaling and induce inflammasome priming. Parallelly, SYK regulates ROS production to mediate the canonical activation of the NLRP3 inflammasome. The NF-κB pathway regulates the expression of IRF1, and the TLR pathway mediates efficient activation of IRF1 after recognition of A. fumigatus via the adaptor molecules MyD88 and TRIF. IRF1 expression and activation induce IRGB10 and ZBP1 expression. IRGB10 targets the fungal cell surface and causes hyphae damage, inhibiting A. fumigatus growth and releasing GAG, β-1,3-glucan, and dsDNA to activate the inflammasome. GAG interacts with ribosomes to block translation, inducing ER stress and NLRP3 inflammasome activation, whereas A. fumigatus dsDNA is recognized by the AIM2 inflammasome. ASC, apoptosis-associated speck-like protein containing a caspase activation and recruitment domain; Bcl-10, B-cell lymphoma/leukemia 10; CARD9, caspase activation and recruitment domain-containing protein 9; CLR, C-type lectin receptor; Dect, dectin; ER, endoplasmic reticulum; GAG, galactosaminogalactan; IL-1β, interleukin 1 beta; IL-18, interleukin 18; IRGB10, immunity-related GTPase B10; IRF1, interferon regulatory factor 1; ITAM, immunoreceptor tyrosine-based activation motif; MALT1, mucosa-associated lymphoid tissue lymphoma translocation protein 1; MAPKs, mitogen activated protein kinases; NF-κB, nuclear factor kappa B; NLRP3, nucleotide-binding domain and leucine-rich repeat family pyrin domain-containing 3; MyD88, myeloid differentiation primary response 88; PAMPs, pathogen-associated molecular patterns; ROS, reactive oxygen species; SYK, spleen tyrosine kinase; TLR, Toll-like receptor; TRIF, Toll/interleukin 1 receptor domain-containing adapter-inducing interferon-β; ZBP1, Z-DNA-binding protein 1.

Possible Homo sapiens genes, matched automatically to the figure's text: MYD88, CARD9, IRF1, ZBP1, NLRP3, IL1B, AIM2
